Organism: Dengue virus 2 Puerto Rico/PR159-S1/1969
EC: 3.4.21.91, 3.6.1.15, 3.6.4.13, 2.1.1.56, 2.1.1.57, 2.7.7.48
Specific function: Plays a role in virus budding by binding to the cell membrane and gathering the viral RNA into a nucleocapsid that forms the core of a mature virus particle. During virus entry, may induce genome penetration into the host cytoplasm after hemifusion induced by the surface proteins. Can migrate to the cell nucleus where it modulates host functions. Overcomes the anti-viral effects of host EXOC1 by sequestering and degrading the latter through the proteasome degradation pathway.Inhibits RNA silencing by interfering with host Dicer.Prevents premature fusion activity of envelope proteins in trans-Golgi by binding to envelope protein E at pH6.0. After virion release in extracellular space, gets dissociated from E dimers.Acts as a chaperone for envelope protein E during intracellular virion assembly by masking and inactivating envelope protein E fusion peptide. prM is the only viral peptide matured by host furin in the trans-Golgi network probably to avoid catastrophic activation of the viral fusion activity in acidic Golgi compartment prior to virion release. prM-E cleavage is inefficient, and many virions are only partially matured. These uncleaved prM would play a role in immune evasion.May play a role in virus budding. Exerts cytotoxic effects by activating a mitochondrial apoptotic pathway through M ectodomain. May display a viroporin activity.Binds to host cell surface receptor and mediates fusion between viral and cellular membranes. Envelope protein is synthesized in the endoplasmic reticulum in the form of heterodimer with protein prM. They play a role in virion budding in the ER, and the newly formed immature particle is covered with 60 spikes composed of heterodimer between precursor prM and envelope protein E. The virion is transported to the Golgi apparatus where the low pH causes dissociation of PrM-E heterodimers and formation of E homodimers. prM-E cleavage is inefficient, and many virions are only partially matured. These uncleaved prM would play a role in immune evasion.Involved in immune evasion, pathogenesis and viral replication. Once cleaved off the polyprotein, is targeted to three destinations: the viral replication cycle, the plasma membrane and the extracellular compartment. Essential for viral replication. Required for formation of the replication complex and recruitment of other non-structural proteins to the ER-derived membrane structures. Excreted as a hexameric lipoparticle that plays a role against host immune response. Antagonizing the complement function. Binds to the host macrophages and dendritic cells. Inhibits signal transduction originating from Toll-like receptor 3 (TLR3).Disrupts the host endothelial glycocalyx layer of host pulmonary microvascular endothelial cells, inducing degradation of sialic acid and shedding of heparan sulfate proteoglycans. NS1 induces expression of sialidases, heparanase, and activates cathepsin L, which activates heparanase via enzymatic cleavage. These effects are probably linked to the endothelial hyperpermeability observed in severe dengue disease.Component of the viral RNA replication complex that functions in virion assembly and antagonizes the host immune response.Required cofactor for the serine protease function of NS3. May have membrane-destabilizing activity and form viroporins (By similarity).Displays three enzymatic activities: serine protease, NTPase and RNA helicase. NS3 serine protease, in association with NS2B, performs its autocleavage and cleaves the polyprotein at dibasic sites in the cytoplasm: C-prM, NS2A-NS2B, NS2B-NS3, NS3-NS4A, NS4A-2K and NS4B-NS5. NS3 RNA helicase binds RNA and unwinds dsRNA in the 3' to 5' direction.Regulates the ATPase activity of the NS3 helicase activity. NS4A allows NS3 helicase to conserve energy during unwinding. Plays a role in the inhibition of the host innate immune response. Interacts with host MAVS and thereby prevents the interaction between DDX58 and MAVS. In turn, IFN-beta production is impaired. Interacts with host AUP1 which mediates induction of lipophagy in host cells and facilitates production of virus progeny particles (By similarity).Functions as a signal peptide for NS4B and is required for the interferon antagonism activity of the latter.Induces the formation of ER-derived membrane vesicles where the viral replication takes place. Inhibits interferon (IFN)-induced host STAT1 phosphorylation and nuclear translocation, thereby preventing the establishment of cellular antiviral state by blocking the IFN-alpha/beta pathway.Replicates the viral (+) and (-) RNA genome, and performs the capping of genomes in the cytoplasm. NS5 methylates viral RNA cap at guanine N-7 and ribose 2'-O positions. Besides its role in RNA genome replication, also prevents the establishment of cellular antiviral state by blocking the interferon-alpha/beta (IFN-alpha/beta) signaling pathway. Inhibits host TYK2 and STAT2 phosphorylation, thereby preventing activation of JAK-STAT signaling pathway (By similarity). May reduce immune responses by preventing the recruitment of the host PAF1 complex to interferon-responsive genes (By similarity).
Domains: FtsJ (PF01728), Flavi_DEAD (PF07652), Flavi_capsid (PF01003), Flavi_glycop_C (PF02832), Flavi_glycoprot (PF00869), Flavi_M (PF01004), Flavi_NS1 (PF00948), Flavi_NS2A (PF01005), Flavi_NS2B (PF01002), Flavi_NS4A (PF01350), Flavi_NS4B (PF01349), Flavi_NS5 (PF00972), Flavi_propep (PF01570), Peptidase_S7 (PF00949)

Gene Ontology:
Biological process: suppression by virus of host type I interferon-mediated signaling pathway; viral RNA genome replication; fusion of virus membrane with host endosome membrane; clathrin-dependent endocytosis of virus by host cell; induction by virus of host autophagy; pore formation by virus in membrane of host cell; suppression by virus of host MAVS activity; suppression by virus of host TYK2 activity; protein oligomerization; virion attachment to host cell; suppression by virus of host STAT2 activity
Cellular component: virion membrane; host cell nucleus; host cell endoplasmic reticulum membrane; integral to membrane; extracellular region; viral capsid; viral envelope; host cell mitochondrion; host cell perinuclear region of cytoplasm; integral to membrane of host cell
Molecular function: ion channel activity; serine-type endopeptidase activity; RNA-directed RNA polymerase activity; structural molecule activity; mRNA (nucleoside-2'-O-)-methyltransferase activity; mRNA (guanine-N7-)-methyltransferase activity; protein dimerization activity; nucleoside-triphosphatase activity; double-stranded RNA binding; RNA helicase activity; ATP binding; metal ion binding

References:
PMID 2741348, PMID 2827375, PMID 12032088, PMID 12759475, PMID 12773377, PMID 14981082

Protein: Genome polyprotein (UniProt P12823, HMDBP14293)